SNORD1A (Homo sapiens): relations recorded in Comparative Toxicogenomics Database

SNORD1A is affected by (-)-epigallocatechin 3-gallate [PMID 22079256]; Lactic Acid [PMID 30851411]; benzo[a]pyrene [PMID 27901495]; herbicide [PMID 28711546]; potassium chromate [PMID 22079256].